NRP1 (neuropilin 1)
Signalling relations curated in SPIKE. Organism: Homo sapiens.

Upstream: HHEX regulates (effect not stated) NRP1 by transcription regulation [Nakagawa 2003, PMID 12588764]
Interacts with: KDR (Y2H) [PMID 16763549, 17145710]; ATN1 (Y2H) [PMID 16713569]; SEMA3B (IP) [PMID 16189514]; VEGFA (Y2H) [PMID 16763549, 17145710]; PGF (IP) [PMID 16189514]